Organism: Homo sapiens
Source: HPA subcellular, additional location

Members (5):
- C11orf42, FZD3, GAPDH, NPAS4, THAP7

Category: Nuclear membrane;Vesicles